alginate degradation locus of Sphingomonas sp. (PUL0445)

Experimentally studied polysaccharide utilization locus (dbCAN-PUL).
Substrate: alginate
Direction: degradation
Organism: Sphingomonas sp.
Genome: AB011415.1, 2533-14738
Loci: BAB03312.1-BAB03319.1
Evidence: recombinant protein expression, thin layer chromatography, enzyme activity assay
PMID: 10913091
CAZyme families: PL15_1,PL5|PL7
Paper: Molecular identification of oligoalginate lyase of Sphingomonas sp. strain A1 as one of the enzymes required for complete depolymerization of alginate. 10913091, J Bacteriol. 2000 Aug;182(16):4572-7. doi: 10.1128/JB.182.16.4572-4577.2000.

A bacterium, Sphingomonas sp. strain A1, can incorporate alginate into cells through a novel ABC (ATP-binding cassette) transporter system specific to the macromolecule. The transported alginate is depolymerized to di- and trisaccharides by three kinds of cytoplasmic alginate lyases (A1-I [66 kDa], A1-II [25 kDa], and A1-III [40 kDa]) generated from a single precursor through posttranslational autoprocessing. The resultant alginate oligosaccharides were degraded to monosaccharides by cytoplasmic oligoalginate lyase. The enzyme and its gene were isolated from the bacterial cells grown in the presence of alginate. The purified enzyme was a monomer with a molecular mass of 85 kDa and cleaved glycosidic bonds not only in oligosaccharides produced from alginate by alginate lyases but also in polysaccharides (alginate, polymannuronate, and polyguluronate) most efficiently at pH 8.0 and 37 degrees C. The reaction catalyzed by the oligoalginate lyase was exolytic and thought to play an important role in the complete depolymerization of alginate in Sphingomonas sp. strain A1. The gene for this novel enzyme consisted of an open reading frame of 2,286 bp encoding a polypeptide with a molecular weight of 86,543 and was located downstream of the genes coding for the precursor of alginate lyases (aly) and the ABC transporter (algS, algM1, and algM2). This result indicates that the genes for proteins required for the transport and complete depolymerization of alginate are assembled to form a cluster.

Genes in order:

aly, 1-1926 (-): CAZyme, PL5 + PL7
ccpA, 1968-3029 (-): transcription factor, LacI,DBD-SUPERFAMILY + 0036955
algS, 3232-4323 (+): transporter, TC 3.A.1.1.10
algM1, 4418-5392 (+): transporter, TC 3.A.1.1.10
algM2, 5449-6330 (+): transporter, TC 3.A.1.1.10
algQ1, 6409-7989 (+): transporter, TC 3.A.1.1.10
algQ2, 8136-9686 (+): transporter, TC 3.A.1.1.10
oal, 9921-12206 (+): CAZyme, PL15_1